Extrinsic and intrinsic pathway of Apoptosis
Overcoming cancer drug resistance: insights into Apoptotic pathway modulation by plant-based nanoparticle and natural products. Amit Kumar Singh, et al. Front Oncol. 2025;15(NA). PMC12583045, F2

Mechanism of extrinsic and intrinsic pathway of Apoptosis. FASL, FS-7- associated surface antigen ligand; TRAIL, Targeting TNF-related apoptosis-inducing ligand; TNFR1, Tumor necrosis factor receptor 1; TNF-α, Tumor necrosis factor-alpha; DRS, Death receptors; DISC, death-inducing signaling complex; BID, BH3 interacting-domain; MCL, myeloid leukemia cell differentiation protein; BAX, Bcl-2-associated X protein; BAK, B-cell lymphoma 2 killer; SMAC, Second mitochondria-derived activator of caspase; XIAP, X-linked inhibitor of apoptosis protein; MOMP, mitochondrial outer membrane permeabilization; and APAF, Apoptotic protease activating factor; Adapted from (12)

Text mining of the figure suggests these Homo sapiens genes: TRADD, FADD, BID, BAX, XIAP
